Biotin biosynthesis in Desulfatibacillum aliphaticivorans

Class: Cofactor biosynthesis

Sub-pathway: biotin from 7,8-diaminononanoate
Step 2 of 2: Biotin synthase, gene bioB (Dalk_0763), UniProt B8FHQ1, EC 2.8.1.6
  (4R,5S)-dethiobiotin + (sulfur carrier)-SH + 2 reduced [2Fe-2S]-[ferredoxin] + 2 S-adenosyl-L-methionine = (sulfur carrier)-H + biotin + 2 5'-deoxyadenosine + 2 L-methionine + 2 oxidized [2Fe-2S]-[ferredoxin] [RHEA:22060]
  Cofactors: [4Fe-4S] cluster, [2Fe-2S] cluster
  Evidence for the pathway: by sequence model
